Reaction: ginsenoside Rg2 (MNXM126056) + 2 H2O (WATER) = D-glucose (MNXM1364061) + L-rhamnopyranose (MNXM1364300) + (20S)-protopanaxatriol (MNXM145876)
Mass and charge balanced.

The same reaction in each source database:
- MetaCyc: ginsenoside Rg2 + 2 H2O => protopanaxatriol + L-rhamnopyranose + D-glucopyranose
- ModelSEED: 2 H2O + ginsenoside Rg2 = D-Glucose + L-Rhamnose + Protopanaxatriol

Names: ginsenosidase type IV
EC numbers: 3.2.1.194 (ginsenosidase type IV)
Source identifiers: MetaCyc RXN-14626, ModelSEED rxn44670
MetaNetX MNXR118812
